# CAD-Topo II-HMG 1-HMG 2-H1

Organism: Homo sapiens
Cofactors: Hydrogen

## Subunits
CAD protein (CAD, UniProt P27708), EC 6.3.5.5; 2.1.3.2; 3.5.2.3. This protein is a "fusion" protein encoding four enzymatic activities of the pyrimidine pathway (GATase, CPSase, ATCase and DHOase).
DNA topoisomerase 2-alpha (TOP2A, UniProt P11388), EC 5.99.1.3. Control of topological states of DNA by transient breakage and subsequent rejoining of DNA strands. Topoisomerase II makes double-strand breaks. Essential during mitosis and meiosis for proper segregation of daughter chromosomes. May play a role in regulating the period length of ARNTL/BMAL1 transcriptional oscillation (By similarity).
High mobility group protein B1 (HMGB1, UniProt P09429). Multifunctional redox sensitive protein with various roles in different cellular compartments. In the nucleus is one of the major chromatin-associated non-histone proteins and acts as a DNA chaperone involved in replication, transcription, chromatin remodeling, V(D)J recombination, DNA repair and genome stability. Proposed to be an universal biosensor for nucleic acids. Promotes host inflammatory response to sterile and infectious signals and is involved in the coordination and integration of innate and adaptive immune responses. In the cytoplasm functions as sensor and/or chaperone for immunogenic nucleic acids implicating the activation of TLR9-mediated immune responses, and mediates autophagy. Acts as danger associated molecular pattern (DAMP) molecule that amplifies immune responses during tissue injury (PubMed:27362237). Released to the extracellular environment can bind DNA, nucleosomes, IL-1 beta, CXCL12, AGER isoform 2/sRAGE, lipopolysaccharide (LPS) and lipoteichoic acid (LTA), and activates cells through engagement of multiple surface receptors. In the extracellular compartment fully reduced HMGB1 (released by necrosis) acts as a chemokine, disulfide HMGB1 (actively secreted) as a cytokine, and sulfonyl HMGB1 (released from apoptotic cells) promotes immunological tolerance (PubMed:23519706, PubMed:23446148, PubMed:23994764, PubMed:25048472). Has proangiogdenic activity (By similarity). May be involved in platelet activation (By similarity). Binds to phosphatidylserine and phosphatidylethanolamide (By similarity). Bound to RAGE mediates signaling for neuronal outgrowth (By similarity). May play a role in accumulation of expanded polyglutamine (polyQ) proteins such as huntingtin (HTT) or TBP (PubMed:23303669, PubMed:25549101).
High mobility group protein B2 (HMGB2, UniProt P26583). Multifunctional protein with various roles in different cellular compartments. May act in a redox sensitive manner. In the nucleus is an abundant chromatin-associated non-histone protein involved in transcription, chromatin remodeling and V(D)J recombination and probably other processes. Binds DNA with a preference to non-canonical DNA structures such as single-stranded DNA. Can bent DNA and enhance DNA flexibility by looping thus providing a mechanism to promote activities on various gene promoters by enhancing transcription factor binding and/or bringing distant regulatory sequences into close proximity (PubMed:7797075, PubMed:11909973, PubMed:19522541, PubMed:18413230, PubMed:19965638, PubMed:20123072). Involved in V(D)J recombination by acting as a cofactor of the RAG complex: acts by stimulating cleavage and RAG protein binding at the 23 bp spacer of conserved recombination signal sequences (RSS) (By similarity). Proposed to be involved in the innate immune response to nucleic acids by acting as a promiscuous immunogenic DNA/RNA sensor which cooperates with subsequent discriminative sensing by specific pattern recognition receptors (By similarity). In the extracellular compartment acts as a chemokine. Promotes proliferation and migration of endothelial cells implicating AGER/RAGE (PubMed:19811285). Has antimicrobial activity in gastrointestinal epithelial tissues (PubMed:23877675). Involved in inflammatory response to antigenic stimulus coupled with proinflammatory activity (By similarity). Involved in modulation of neurogenesis probably by regulation of neural stem proliferation (By similarity). Involved in articular cartilage surface maintenance implicating LEF1 and the Wnt/beta-catenin pathway (By similarity).

## Reactions it takes part in
CAD protein => CAD-Topo II-HMG 1-HMG 2-H1; catalysed by Caspase-3, Caspase-7, Granzyme B

## Regulation
[ICAD:CAD protein] activates (+) CAD-Topo II-HMG 1-HMG 2-H1